Organism: Mus musculus
Source: CORUM 5.0

Subunits:
Hdac2
Mecp2
Sin3a
Smarca2

Complex: Hdac2-Mecp2-Sin3a-Smarca2 complex